MNXR198105: 5-Carboxymethyl-2-hydroxymuconate delta2,delta4-2-oxo,delta3-isomerase

Reaction: 5-oxopent-3-ene-1,2,5-tricarboxylic acid (MNXM1370846) = 3 H(+) (MNXM1) + (3E,5R)-5-carboxy-2-oxohept-3-enedioate (MNXM730306)
Mass and charge balanced.
EC numbers: 5.3.3.10 (5-carboxymethyl-2-hydroxymuconate Delta-isomerase)

The same reaction in each source database:
- ModelSEED rxn03040 (5-Carboxymethyl-2-hydroxymuconate delta2,delta4-2-oxo,delta3-isomerase; 5-Carboxymethyl-2-hydroxymuconate; 5-carboxymethyl-2-hydroxymuconate delta-isomerase; 5-carboxymethyl-2-hydroxymuconate delta2,delta4-2-oxo,delta3-isomerase; R04379; delta2,delta4-2-oxo,delta3-isomerase): 5-Carboxymethyl-2-hydroxymuconate = 5-Carboxy-2-oxohept-3-enedioate
